MNXR144167: RXNQT-4398.c

Reaction: UDP + H(+) + castasterone 23-O-alpha-D-glucoside = UDP-alpha-D-glucose + castasterone
Mass and charge balanced.
EC numbers: 2.4.1.-; 2.4.1.M78

The same reaction in each source database:
- MetaCyc RXNQT-4398: UDP-alpha-D-glucose + castasterone => castasterone-23-O-glucoside + UDP + H+
- ModelSEED rxn27092 (RXNQT-4398.c): Castasterone + UDP-GLUCOSE = UDP + castasterone-23-O-glucoside
- ModelSEED rxn37545 (RXNQT-4398.c.metaexp.CPD-12575): UDP-glucose + Castasterone = UDP + castasterone-23-O-glucoside
